# PIP1B
Organism: Arabidopsis thaliana

Ligands in cell-cell communication lists:
1. AT2G38380: listed by PlantPhoneDB; from BIOGRID
2. MPL1: listed by PlantPhoneDB; from interactome2.0
3. SEC10: listed by PlantPhoneDB; from BIOGRID
4. SEC15B (Exocyst complex component SEC15B): listed by PlantPhoneDB; from BIOGRID
5. SEC8 (Exocyst complex component SEC8): listed by PlantPhoneDB; from BIOGRID
6. SKU5 (Monocopper oxidase-like protein SKU5): listed by PlantPhoneDB; from BIOGRID